Reaction: Cu:pyrimidine-2,6-bis(thiocarboxylate) radical + trichloromethyl(.) + H(+) = Cu:pyrimidine-2,6-bis(thiocarboxylate) + tetrachloromethane
Mass and charge balanced.
Compounds:
- Cu:pyrimidine-2,6-bis(thiocarboxylate) radical (MNXM1106173; seedM:cpd25094), C7H3Cl2CuNO2S2, charge -1, SMILES [O]C([S-])=C1C=CC=C2C(=O)S[Cu](Cl)(Cl)N21
- trichloromethyl(.) (MNXM1112470; chebi:30737), CCl3, charge 0, SMILES Cl[C](Cl)Cl
- H(+) (MNXM1; mnx:PROTON), H, charge 1, SMILES [H+]
- Cu:pyrimidine-2,6-bis(thiocarboxylate) (MNXM11207; metacycM:CPD-8208), C7H4ClCuNO2S2, charge 0, SMILES O=C1S[Cu]2(Cl)SC(=O)C3C=CC=C1N32
- tetrachloromethane (MNXM3103; chebi:27385), CCl4, charge 0, SMILES ClC(Cl)(Cl)Cl

The same reaction in each source database:
- ModelSEED: Tetrachloromethane + Cu:PDTC = Cu:pyrimidine-2,6-bis(thiocarboxylate) radical + trichloromethyl radical

Names: RXN-8394.c

Source identifiers: ModelSEED rxn24891
MetaNetX MNXR191725
